Organism: Paracidovorax citrulli (strain AAC00-1) (Acidovorax citrulli)

Sub-pathway: N(2)-formyl-N(1)-(5-phospho-D-ribosyl)glycinamide from N(1)-(5-phospho-D-ribosyl)glycinamide (formate route)
Step 1 of 1: Formate-dependent phosphoribosylglycinamide formyltransferase, gene purT (Aave_4258), UniProt A1TV10, EC 6.3.1.21
  N(1)-(5-phospho-beta-D-ribosyl)glycinamide + formate + ATP => N(2)-formyl-N(1)-(5-phospho-beta-D-ribosyl)glycinamide + ADP + phosphate + H(+) [RHEA:24829]
  Evidence for the pathway: by sequence model

Pathway: IMP biosynthesis via de novo pathway (purine metabolism) in Paracidovorax citrulli (strain AAC00-1) (Acidovorax citrulli).
